C6a-C7x:O6a+*-*+O7x:C5a+O6a-C5x+O6a; O1a-O7x:*-C7x:C1c-C1y
KEGG reaction class RC00765 (atom-type changes at the reaction centre, the different atoms and the matched atoms)

[Substrate-product pairs]
  (4R,5S)-4,5,6-Trihydroxy-2,3-dioxohexanoate / Dehydroascorbate
  2-Dehydro-D-glucono-1,5-lactone / 2-Keto-D-gluconic acid

[Reactions]
  2-Keto-D-gluconic acid <=> 2-Dehydro-D-glucono-1,5-lactone + H2O (R02659)
  Dehydroascorbate + H2O <=> (4R,5S)-4,5,6-Trihydroxy-2,3-dioxohexanoate (R04785)

[Pathways]
  Ascorbate and aldarate metabolism (rn00053)
  Metabolic pathways (rn01100)
